EC 1.14.11.B15: S-(L-glutamyl)-[peptidyl-carrier protein]-3-hydroxylase (3-hydroxylating, erythro-hydroxy-L-glutamyl-[peptidyl-carrier-protein]-forming) (BRENDA)
Synonyms: KtzP

Protein in Kutzneria sp. 744: A8CF76 [Strieker 2009]
Natural substrates and products in Kutzneria sp. 744: S-(L-glutamyl)-[peptidyl-carrier protein of nonribosomal peptide synthetase KtzH] + 2-oxoglutarate + O2 -> S-(erythro-3-hydroxy-L-glutamyl)-[peptidyl-carrier-protein of nonribosomal peptide synthetase KtzH] + succinate + CO2 (the enzyme is involved in the biosynthesis of L-erythro-3-hydroxy-glutamate, a component of kutznerides (antifungal nonribosomal hexadepsipeptides)) [Strieker 2009]
Substrates and products in Kutzneria sp. 744: able to hydroxylate glutamic acid bound to a noncognate peptidyl-carrier-protein, e.g. the ninth peptidyl-carrier-protein domain of the CDA NRPS assembly line (CDA-T9). Nonhydrolyzable coenzyme A analogs are developed and used to determine the kinetic parameters for KtzP-catalyzed hydroxylation of glutamic acid bound to the carrier protein. To determine the kinetic parameters of KtzP catalyzed hydroxylation, the problem of the labile thioester bond is circumvented by using synthetic coenzyme A analogs coupled to glutamic acid where the thioester is replaced by a hydrolytically stable amide bond [Strieker 2009]; S-(L-glutamyl)-[peptidyl-carrier protein of nonribosomal peptide synthetase KtzH] + 2-oxoglutarate + O2 -> S-(erythro-3-hydroxy-L-glutamyl)-[peptidyl-carrier-protein of nonribosomal peptide synthetase KtzH] + succinate + CO2 (D-Glu, L-Glu and [peptidyl-carrier-protein]-D-glutamyl thioester are not accepted as substrates. Proposed reaction mechanism: the stand-alone adenylation domain KtzN first activates L-glutamic acid as amino acyl adenylate, which then can be transferred site-specifically to the third peptidyl-carrier-protein domain of KtzH. The specificity of this interaction is mediated by the presence of the truncated A domain (A') as well as hydroxylase KtzP. Both A' and a hydroxylase KtzP are required for Glu-AMP transfer. Subsequently, the PCP-bound glutamic acid is hydroxylated by KtzP to afford L-erythro-3-hydroxyglutamic acid) [Strieker 2009]
Metals and ions in Kutzneria sp. 744: Iron (putative non-heme iron oxygenase, exhibit the conserved HXD/E_H iron(II)-binding motif, in the assay (NH4)2FeSO4 is used as source of the ferrous iron cofactor (0.5 mM)) [Strieker 2009]
KM in Kutzneria sp. 744: nonhydrolyzable coenzyme A analogs are developed and used to determine the kinetic parameters for KtzP-catalyzed hydroxylation of glutamic acid bound to the carrier protein. To determine the kinetic parameters of KtzP catalyzed hydroxylation, the problem of the labile thioester bond is circumvented by using synthetic coenzyme A analogs coupled to glutamic acid where the thioester is replaced by a hydrolytically stable amide bond [Strieker 2009]
kcat in Kutzneria sp. 744: nonhydrolyzable coenzyme A analogs are developed and used to determine the kinetic parameters for KtzP-catalyzed hydroxylation of glutamic acid bound to the carrier protein. To determine the kinetic parameters of KtzP catalyzed hydroxylation, the problem of the labile thioester bond is circumvented by using synthetic coenzyme A analogs coupled to glutamic acid where the thioester is replaced by a hydrolytically stable amide bond [Strieker 2009]
kcat/KM in Kutzneria sp. 744: nonhydrolyzable coenzyme A analogs are developed and used to determine the kinetic parameters for KtzP-catalyzed hydroxylation of glutamic acid bound to the carrier protein. To determine the kinetic parameters of KtzP catalyzed hydroxylation, the problem of the labile thioester bond is circumvented by using synthetic coenzyme A analogs coupled to glutamic acid where the thioester is replaced by a hydrolytically stable amide bond [Strieker 2009]
Function in Kutzneria sp. 744: physiological function (the enzyme is involved in the biosynthesis of L-erythro-3-hydroxy-glutamate, prior to incorporation into kutznerides (antifungal nonribosomal hexadepsipeptides)) [Strieker 2009]
Subunits in Kutzneria sp. 744: x * 40100, SDS-PAGE [Strieker 2009]
Molecular weight in Kutzneria sp. 744: 40100 Da (x * 40100, SDS-PAGE) [Strieker 2009]
pH optimum in Kutzneria sp. 744: 7 (assay at) [Strieker 2009]
Temperature optimum in Kutzneria sp. 744: 28 °C (assay at) [Strieker 2009]
Cloning in Kutzneria sp. 744: overproduced in Escherichia coli as His7-tagged fusions [Strieker 2009]
Names used in Kutzneria sp. 744: KtzP [Strieker 2009]

References:
[Strieker 2009] Strieker, M.; Nolan, E.M.; Walsh, C.T.; Marahiel, M.A. Stereospecific synthesis of threo- and erythro-beta-hydroxyglutamic acid during kutzneride biosynthesis (2009), J. Am. Chem. Soc., 131, 13523-13530.